Curated chemical-gene interactions, Comparative Toxicogenomics Database
Organism: Homo sapiens

Effects on cell and tissue processes:
- [the compound co-treated with Thymidine] affects the reaction [[SLC46A1 protein results in increased susceptibility to Pemetrexed] which affects cell population proliferation], in CHO Cells (PMID 21879757)
- the compound inhibits the reaction [[SLC46A1 protein results in increased susceptibility to N-((5-((2-amino-4-oxo-4,7-dihydro-3H-pyrrolo(2,3-d)pyrimidin-6-yl)propyl)thiophen-2-yl)carbonyl)glutamic acid] which results in decreased cell population proliferation], in CHO Cells (PMID 21879757)

Compound: Aminoimidazole Carboxamide (MeSH D000620)
